Molecular mechanism of donkey and camel milk to combat inflammation
Non-Bovine Milk as Functional Foods with Focus on Their Antioxidant and Anti-Inflammatory Bioactivities. Yan Li, et al. Antioxidants (Basel). 2025 Jul;14(7). PMC12291644, F2

The molecular mechanism of donkey and camel milk to combat inflammation. The figure illustrates that camel and donkey milk work through multiple mechanisms to inhibit the NF-κB inflammatory pathway, including regulation of the HMGB1/TLR4/NF-κB/MyD88 signaling pathway and downregulation of NF-κB pathway activation by decreasing protein expression of activated NF-κBp65, p-NF-κBp65, and p-IκBα proteins. In addition, the figure demonstrates that camel milk is particularly effective as an anti-inflammatory agent—by targeting the phosphorylation step that is essential for MAPK activation, it can simultaneously shut down multiple pro-inflammatory pathways (ERK, p38, and JNK) that would otherwise lead to production of inflammatory mediators’ land matrix metalloproteinases

Candidate Homo sapiens genes, from OCR of the figure and alias matching: HMGB1, ELK1, TLR4, MYD88, IRAK4, IRAK1, TRAF6
